1,2-diethyl-3-hydroxypyridin-4-one
Bos taurus, Comparative Toxicogenomics Database, MeSH C068543

1,2-diethyl-3-hydroxypyridin-4-one results in increased expression of protein:
- HIF1A (PMID 21558026)
